Industrial Waste
Oryzias latipes, Comparative Toxicogenomics Database, MeSH D007220

Industrial Waste results in increased expression of mRNA:
- VTG1, VTG2 (PMID 21216354)
